Organism: Homo sapiens

Regulation collected from pathway and interaction resources:
1. FOXD3 (Forkhead box protein D3) induces transcription of [this gene product] [ExTRI, NTNU.Curated, TRRUST, DoRothEA confidence D; PMID 21255642]
2. POU2F1 (POU domain, class 2, transcription factor 1) induces transcription of [this gene product] [ExTRI, NTNU.Curated, TRRUST, DoRothEA confidence D; PMID 21255642]
3. Binding partners, no direction known: EZR [DOMINO, SPIKE; PMID 11285285]; NHERF1 [DOMINO, SPIKE; PMID 11285285]

Intercellular roles and location: intracellular

Target: CAPN6
Identifier: Q9Y6Q1
Protein name: Calpain-6